methanol:[Co(I) corrinoid protein] Co-methyltransferase
KEGG reaction R04384

## Equation
Methanol + Co(I) corrinoid protein <=> Methyl-Co(III) corrinoid protein + H2O

## Compounds
  H2O (C00001, H2O)
  Methanol (C00132, CH4O)
  Methyl-Co(III) corrinoid protein (C06020, C20H3CoN4R21)
  Co(I) corrinoid protein (C06021, C19CoN4R21)

## Substrate-product pairs
  Methyl-Co(III) corrinoid protein / Co(I) corrinoid protein (RC01144)
  Methanol / Methyl-Co(III) corrinoid protein (RC01145)

## Enzymes
  methanol---corrinoid protein Co-methyltransferase (EC 2.1.1.90)

## Orthologs
  methanol---5-hydroxybenzimidazolylcobamide Co-methyltransferase (mtaB, K04480)

## Comment
  subsequently R10000
  specific for methanol corrinoid protein

## Cross-references
  RHEA: 45207
